Withasomnine
KEGG compound C10625

Properties
Formula: C12H12N2
Exact mass: 184.1000
Mol weight: 184.24

Cross-references
CAS: 10183-74-1
PubChem: 12808
ChEBI: 10042
KNApSAcK: C00002369
NIKKAJI: J15.580B
